TSSK
Organism: Homo sapiens
Source: kinase.com, family

Members (5):
TSSK1B, TSSK2, TSSK3, TSSK4, TSSK6